MNXR150217: trypanothione:hydroperoxide oxidoreductase

Reaction: trypanothione disulfide (MNXM1102251) + ROH (MNXM162349) + H2O (WATER) = trypanothione (MNXM1596) + ROOH (MNXM730051)
Not balanced or not checked.
Compounds:
- trypanothione disulfide (MNXM1102251; chebi:58661), C27H48N9O10S2, charge 1, SMILES [NH3+][C@@H](CCC(=O)N[C@H]1CSSC[C@H](NC(=O)CC[C@H]([NH3+])C(=O)[O-])C(=O)NCC(=O)NCCC[NH2+]CCCCNC(=O)CNC1=O)C(=O)[O-]
- ROH (MNXM162349; keggC:C01335), H4O*, charge 0, SMILES [H]O[*]([H])([H])[H]
- H2O (WATER; mnx:WATER), H2O, charge 0, SMILES [H]O[H]
- trypanothione (MNXM1596; chebi:58290), C27H50N9O10S2, charge 1, SMILES [NH3+][C@@H](CCC(=O)N[C@@H](CS)C(=O)NCC(=O)NCCCC[NH2+]CCCNC(=O)CNC(=O)[C@H](CS)NC(=O)CC[C@H]([NH3+])C(=O)[O-])C(=O)[O-]
- ROOH (MNXM730051; seedM:cpd14475), HO2*, charge 0, SMILES [*]OO[H]
EC numbers: 1.11.1.15 (Transferred entry: 1.11.1.24, 1.11.1.25, 1.11.1.26, 1.11.1.27, 1.11.1.28 and 1.11.1.29)

The same reaction in each source database:
- ModelSEED rxn12052 (trypanothione:hydroperoxide oxidoreductase; R08362): TSH + ROOH = H2O + TSST + ROH
